Biotin biosynthesis in Phenylobacterium zucineum (strain HLK1)

Class: Cofactor biosynthesis

Member: Putative 8-amino-7-oxononanoate synthase, gene bioF (PHZ_c2379), UniProt B4RFX5, EC 2.3.1.47
  6-carboxyhexanoyl-[ACP] + L-alanine + H(+) = (8S)-8-amino-7-oxononanoate + holo-[ACP] + CO2 [RHEA:42288]
  Cofactors: pyridoxal 5'-phosphate
  Function: Catalyzes the decarboxylative condensation of pimeloyl-[acyl-carrier protein] and L-alanine to produce 8-amino-7-oxononanoate (AON), [acyl-carrier protein], and carbon dioxide.

Sub-pathway: biotin from 7,8-diaminononanoate
Step 1 of 2: ATP-dependent dethiobiotin synthetase BioD, gene bioD (PHZ_c2380), UniProt B4RFX6, EC 6.3.3.3
  (7R,8S)-7,8-diammoniononanoate + CO2 + ATP = (4R,5S)-dethiobiotin + ADP + phosphate + 3 H(+) [RHEA:15805]
  Cofactors: Mg(2+)
  Location: Cytoplasm
  Function: Catalyzes a mechanistically unusual reaction, the ATP-dependent insertion of CO2 between the N7 and N8 nitrogen atoms of 7,8-diaminopelargonic acid (DAPA, also called 7,8-diammoniononanoate) to form a ureido ring.
  Evidence for the pathway: by sequence model
Step 2 of 2: Biotin synthase, gene bioB (PHZ_c0091), UniProt B4RBP5, EC 2.8.1.6
  (4R,5S)-dethiobiotin + (sulfur carrier)-SH + 2 reduced [2Fe-2S]-[ferredoxin] + 2 S-adenosyl-L-methionine = (sulfur carrier)-H + biotin + 2 5'-deoxyadenosine + 2 L-methionine + 2 oxidized [2Fe-2S]-[ferredoxin] [RHEA:22060]
  Cofactors: [4Fe-4S] cluster, [2Fe-2S] cluster
  Function: Catalyzes the conversion of dethiobiotin (DTB) to biotin by the insertion of a sulfur atom into dethiobiotin via a radical-based mechanism.
  Evidence for the pathway: by sequence model
